MNXR161845: Phospholipid: diacylglycerol acyltransferase (18:1(9Z)/16:0/16:1(9Z))

Reaction: Triacylglycerol (18:1(9Z)/16:0/16:1(9Z)) + a 1-acyl-sn-glycero-3-phosphoethanolamine (n-C16:1) = 1,2-Diacyl-sn-glycerol (1-(9Z)-octadecenoyl,2-hexadecanoyl, 18:1(9Z)/16:0) + Phosphatidylethanolamine (dihexadec-9enoyl, n-C16:1)
Not balanced or not checked.

The same reaction in each source database:
- BiGG PLDAGAT_OLE_PALM_HDE_PE_11_c (Phospholipid: diacylglycerol acyltransferase (18:1(9Z)/16:0/16:1(9Z))): 1-Acyl-sn-glycero-3-phosphoethanolamine (n-C16:1) + Triacylglycerol (18:1(9Z)/16:0/16:1(9Z)) = Phosphatidylethanolamine (dihexadec-9enoyl, n-C16:1) + 1,2-Diacyl-sn-glycerol (1-(9Z)-octadecenoyl,2-hexadecanoyl, 18:1(9Z)/16:0)
